MNXR118845: reaction in the MetaNetX namespace

Reaction: 14alpha-hydroxy-cholesta-4,7-diene-3,6-dione = 7-dehydrocholesterol
Not balanced or not checked.

The same reaction in each source database:
- MetaCyc RXN-14674: 7-dehydrocholesterol => 14alpha-hydroxy-cholesta-4,7-diene-3,6-dione
- ModelSEED rxn44233: Provitamin D3 = 14alpha-hydroxy-cholesta-4,7-diene-3,6-dione
